Organism: Mus musculus
Source: miRTarBase
Content: experimentally tested microRNA to target interactions; genes are those of the organism named

Weak evidence from HITS-CLIP聽, PMID 24038734 (1):
Fam120c

microRNA: hsa-miR-4722-3p
